Reaction: 7,8-dihydrofolate (MNXM281) + formate (MNXM39) + ATP (MNXM3) = ADP (MNXM40333) + 10-formyldihydrofolate (MNXM735114) + phosphate (MNXM9)
Mass and charge balanced.
Compounds:
- 7,8-dihydrofolate (MNXM281; chebi:57451), C19H19N7O6, charge -2, SMILES NC1=NC2=C(N=C(CNC3=CC=C(C(=O)N[C@@H](CCC(=O)[O-])C(=O)[O-])C=C3)CN2)C(=O)N1
- formate (MNXM39; chebi:15740), CHO2, charge -1, SMILES [H]C(=O)[O-]
- ATP (MNXM3; chebi:30616), C10H12N5O13P3, charge -4, SMILES NC1=NC=NC2=C1N=CN2[C@@H]1O[C@H](COP(=O)([O-])OP(=O)([O-])OP(=O)([O-])[O-])[C@@H](O)[C@H]1O
- ADP (MNXM40333; chebi:456216), C10H12N5O10P2, charge -3, SMILES NC1=NC=NC2=C1N=CN2[C@@H]1O[C@H](COP(=O)([O-])OP(=O)([O-])[O-])[C@@H](O)[C@H]1O
- 10-formyldihydrofolate (MNXM735114; chebi:57452), C20H19N7O7, charge -2, SMILES NC1=NC2=C(N=C(CN(C=O)C3=CC=C(C(=O)N[C@@H](CCC(=O)[O-])C(=O)[O-])C=C3)CN2)C(=O)N1
- phosphate (MNXM9; chebi:43474), HO4P, charge -2, SMILES [H]OP(=O)([O-])[O-]

The same reaction in each source database:
- KEGG: ATP + Formate + Dihydrofolate <=> ADP + Orthophosphate + 10-Formyldihydrofolate
- Rhea: 7,8-dihydrofolate + formate + ATP = 10-formyldihydrofolate + ADP + phosphate
- ModelSEED: ATP + Formate + Dihydrofolate = ADP + Phosphate + 10-Formyldihydrofolate
- ModelSEED: ATP + Formate + Dihydrofolate = ADP + Phosphate + 10-Formyldihydrofolates

Names: formate:dihydrofolate ligase (ADP-forming); Formate:dihydrofolate ligase (ADP-forming); R02238; formyl dihydrofolate synthase; FORMATE--DIHYDROFOLATE-LIGASE-RXN.c; dihydrofolate formyltransferase; formate-dihydrofolate ligase; formyltransferase, dihydrofolate; formate--dihydrofolate ligase
EC numbers: 6.3.4.17 (formate--dihydrofolate ligase)
Source identifiers: KEGG R02238, Rhea 24328, ModelSEED rxn01604, ModelSEED rxn19715
MetaNetX MNXR147570
